FXR1 forms mRNP networks that act as signaling scaffold for actomyosin remodeling (Human)
Organism: Homo sapiens, Sus scrofa
Type: Gene Ontology causal activity model
Gene products: FXR1, MYL9, ROCK2

Activities in causal order:
1. molecular condensate scaffold activity, enabled by FXR1 [direct assay: PMID 39106863]
   occurs in: cytoplasm [PMID 39106863]
   part of: membraneless organelle assembly (part of positive regulation of Rho protein signal transduction) [PMID 39106863]
   directly positively regulates (+) step 2 (ROCK2 Rho-dependent protein serine/threonine kinase activity)
2. Rho-dependent protein serine/threonine kinase activity, enabled by ROCK2 [mutant phenotype: PMID 24065547]
   input: MYL9 [PMID 39106863]
   occurs in: cytoplasm [PMID 39106863]
   part of: Rho protein signal transduction (part of positive regulation of stress fiber assembly) [PMID 39106863]
   directly positively regulates (+) step 3 (MYL9 structural constituent of cytoskeleton) [mutant phenotype: PMID 24065547]
3. structural constituent of cytoskeleton, enabled by MYL9 [direct assay: PMID 39106863]
   occurs in: stress fiber [PMID 39106863]
   part of: stress fiber assembly [PMID 39106863]